EC 2.4.1.250: D-inositol-3-phosphate glycosyltransferase (BRENDA)
Reaction: UDP-N-acetyl-D-glucosamine + 1D-myo-inositol 3-phosphate = 1-O-(2-acetamido-2-deoxy-alpha-D-glucopyranosyl)-1D-myo-inositol 3-phosphate + UDP
Class: Transferases > Glycosyltransferases > Hexosyltransferases
Synonyms: CgMshA, MshA, MSMEG0924, mycothiol glycosyltransferases
MetaCyc pathways: mycothiol biosynthesis

Protein in Mycolicibacterium smegmatis: studied in [Newton 2003]; MSMEG_0924 (A0QQY9) (mc2155) [Newton 2006]
Natural substrates and products in Mycolicibacterium smegmatis: UDP-N-acetyl-D-glucosamine + 1D-myo-inositol 3-phosphate -> 1-O-(2-acetamido-2-deoxy-alpha-D-glucopyranosyl)-1D-myo-inositol 3-phosphate + UDP (1D-myo-inositol 3-phosphate i.e. 1L-myo-inositol 1-phosphate, mycothiol biosynthesis) [Newton 2003, Newton 2006]
Substrates and products in Mycolicibacterium smegmatis: UDP-N-acetyl-D-glucosamine + 1D-myo-inositol 1-phosphate -> ? (at 10% of the activity with 1D-myo-inositol 3-phosphate) [Newton 2006]; UDP-N-acetyl-D-glucosamine + 1D-myo-inositol 3-phosphate -> 1-O-(2-acetamido-2-deoxy-alpha-D-glucopyranosyl)-1D-myo-inositol 3-phosphate + UDP (1D-myo-inositol 3-phosphate i.e. 1L-myo-inositol 1-phosphate. Little activity is obtained with myo-inositol, 1D-myo-inositol 1-phosphate, or myo-inositol 2-phosphate as the N-acetylglucosamine acceptor. 1D-myo-inositol 1-phosphate is neither a good substrate nor an inhibitor of MshA. Therfore the commercially available 1DL-myo-inositol 1-phosphate can be used as substrate for MshA assays without complications) [Newton 2006]; UDP-N-acetyl-D-glucosamine + myo-inositol 2-phosphate -> ? (at 10% of the activity with 1D-myo-inositol 3-phosphate) [Newton 2006]
Inhibitors (-) in Mycolicibacterium smegmatis: 1D-myo-inositol 1-phosphate is neither a good substrate nor an inhibitor of MshA. Therefore the commercially available 1DL-myo-inositol 1-phosphate can be used as substrate for MshA assays without complications [Newton 2006]
KM in Mycolicibacterium smegmatis: 0.12 mM for 1D-myo-inositol 3-phosphate (37°C) [Newton 2006]; 0.17 mM for UDP-N-acetyl-D-glucosamine (37°C) [Newton 2006]
Function in Mycolicibacterium smegmatis: malfunction (characterization of mutant mshA::Tn5 which is defective in MshA produces no measurable amount of the pseudodisaccharide precursors of mycothiol, 1D-myo-inosityl 2-acetamido-2-deoxy-alpha-D-glucopyranoside and 1D-myo-inosityl 2-amino-2-deoxy-alpha-D-glucopyranoside) [Newton 2003]
Storage in Mycolicibacterium smegmatis: 4°C, 2 weeks, activity in cell extract is stable [Newton 2006]
Names used in Mycolicibacterium smegmatis: MshA [Newton 2006]; MSMEG0924 [Newton 2006]

Protein in Corynebacterium glutamicum: studied in [Vetting 2008]; mshA (Q8NTA6) [Liu 2014, Blanco Capurro 2017]
Natural substrates and products in Corynebacterium glutamicum: UDP-N-acetyl-D-glucosamine + 1D-myo-inositol 3-phosphate -> 1-O-(2-acetamido-2-deoxy-alpha-D-glucopyranosyl)-1D-myo-inositol 3-phosphate + UDP (1D-myo-inositol 3-phosphate i.e. 1L-myo-inositol 1-phosphate, committed step of mycothiol biosynthesis) [Vetting 2008]
Substrates and products in Corynebacterium glutamicum: UDP-N-acetyl-D-glucosamine + 1D-myo-inositol 3-phosphate -> 1-O-(2-acetamido-2-deoxy-alpha-D-glucopyranosyl)-1D-myo-inositol 3-phosphate + UDP (1D-myo-inositol 3-phosphate i.e. 1L-myo-inositol 1-phosphate. Molecular models of the ternary complex suggest a mechanism in which the beta-phosphate of the substrate, UDP-N-acetylglucosamine, promotes the nucleophilic attack of the 3-hydroxyl group of 1D-myo-inositol 3-phosphate while at the same time promoting the cleavage of the sugar nucleotide bond) [Vetting 2008]; 1D-myo-inositol 3-phosphate + UDP-N-acetyl-alpha-D-glucosamine -> 1D-myo-inositol 2-acetamido-2-deoxy-alpha-D-glucopyranoside 3-phosphate + UDP (the reaction proceeds via a front-side SNi-like concerted reaction mechanism) [Blanco Capurro 2017]
KM in Corynebacterium glutamicum: 0.21 mM for UDP-N-acetyl-D-glucosamine (pH 7.8, 25°C) [Vetting 2008]; 0.24 mM for 1D-myo-inositol 3-phosphate (pH 7.8, 25°C) [Vetting 2008]
Function in Corynebacterium glutamicum: physiological function (overexpression of the gene, MshA, coding for mycothiol glycosyl transferase improves the robustness of Corynebacterium glutamicum to various stresses. Intracellular mycothiol content is increased by 114% upon overexpression of MshA. Survival rates increased by 44, 39, 90, 77, 131, 87, 52, 47, 57, 85 and 33% as compared to wild-type under stress by H2O2 (40 mM), methylglyoxal (5.8 mM), erythromycin (0.08 mg/ml), streptomycin (0.005 mg/ml), Cd2+ (0.01 mM), Mn2+ (2 mM), formic acid (0.05%), acetic acid (0.15%), levulinic acid (0.25%), furfural (7.2 mM), and ethanol (10% v/v), respectively. Increased mycothiol content also decreases the concentration of reactive oxygen species in the presence of the above stresses) [Liu 2014]; metabolism (key enzyme responsible for the first step of mycothiol biosynthesis) [Blanco Capurro 2017]
Crystal structure in Corynebacterium glutamicum: vapor diffusion under silicon oil. The structure of MshA is determined both in the absence of substrates and in a complex with UDP and 11D-myo-inositol 3-phosphate. The structure of unliganded CgMshA (APO form) is determined by single isomorphous replacement with anomalous scattering utilizing a CuKalpha home source and a mercury derivative to 2.1 A resolution. Crystallization of CgMshA in the presence of UDP or UDP-GlcNAc results in a tetragonal crystal form. The structure of MshA from Corynebacterium glutamicum is determined both in the absence of substrates and in a complex with UDP and 1L-myo-inositol-1-phosphate [Vetting 2008]
Names used in Corynebacterium glutamicum: CgMshA [Vetting 2008]; MshA [Blanco Capurro 2017]

Protein in Mycobacterium tuberculosis: Erdman [Buchmeier 2006]; studied in [Vilcheze 2008]
Reaction and mechanism in Mycobacterium tuberculosis: UDP-N-acetyl-alpha-D-glucosamine + 1D-myo-inositol 3-phosphate = 1-O-(2-acetamido-2-deoxy-alpha-D-glucopyranosyl)-1D-myo-inositol 3-phosphate + UDP (1D-myo-inositol 3-phosphate i.e. 1L-myo-inositol 1-phosphate) [Buchmeier 2006]
Natural substrates and products in Mycobacterium tuberculosis: UDP-N-acetyl-D-glucosamine + 1D-myo-inositol 3-phosphate -> 1-O-(2-acetamido-2-deoxy-alpha-D-glucopyranosyl)-1D-myo-inositol 3-phosphate + UDP (1D-myo-inositol 3-phosphate i.e. 1L-myo-inositol 1-phosphate, the mshA gene is essential for the growth of Mycobacterium tuberculosis) [Buchmeier 2006]
Substrates and products in Mycobacterium tuberculosis: UDP-N-acetyl-D-glucosamine + 1D-myo-inositol 3-phosphate -> 1-O-(2-acetamido-2-deoxy-alpha-D-glucopyranosyl)-1D-myo-inositol 3-phosphate + UDP (1D-myo-inositol 3-phosphate i.e. 1L-myo-inositol 1-phosphate) [Buchmeier 2006]
Function in Mycobacterium tuberculosis: malfunction (inability to disrupt the mshA gene in Mycobacterium tuberculosis containing a single copy of mshA. Directed knock-out of the mshA gene in Mycobacterium tuberculosis Erdman is only possible when a second copy of mshA is first incorporated into the chromosome. Bacteria with only a single copy of mshA that grew after mutagenesis produced normal levels of mycothiol) [Buchmeier 2006]; malfunction (seven independent missense or frameshift mutations within mshA are identified and characterized. Precise null deletion mutations of the mshA gene are generated by specialized transduction in three different strains of Mycobacterium tuberculosis. The mshA deletion mutants are defective in mycothiol biosynthesis, are only ethionamide-resistant and require catalase to grow. Biochemical studies suggest that the mechanism of ethionamide resistance in mshA mutants is likely due to a defect in ethionamide activation. In vivo, a mycothiol-deficient strain grows normally in immunodeficient mice, but is slightly defective for growth in immunocompetent mice. Mutations in mshA demonstrate the nonessentiality of mycothiol for growth in vitro and in vivo) [Vilcheze 2008]
Cloning in Mycobacterium tuberculosis: construction of Mycobacterium tuberculosis with two copies of mshA [Buchmeier 2006]

Protein in Mycolicibacterium smegmatis mc(2)155 / ATCC 700084: MSMEG_0924 (A0QQY9) (mc2155) [Newton 2006]
Natural substrates and products in Mycolicibacterium smegmatis mc(2)155 / ATCC 700084: UDP-N-acetyl-D-glucosamine + 1D-myo-inositol 3-phosphate -> 1-O-(2-acetamido-2-deoxy-alpha-D-glucopyranosyl)-1D-myo-inositol 3-phosphate + UDP (1D-myo-inositol 3-phosphate i.e. 1L-myo-inositol 1-phosphate, mycothiol biosynthesis) [Newton 2006]
Substrates and products in Mycolicibacterium smegmatis mc(2)155 / ATCC 700084: UDP-N-acetyl-D-glucosamine + 1D-myo-inositol 1-phosphate -> ? (at 10% of the activity with 1D-myo-inositol 3-phosphate) [Newton 2006]; UDP-N-acetyl-D-glucosamine + 1D-myo-inositol 3-phosphate -> 1-O-(2-acetamido-2-deoxy-alpha-D-glucopyranosyl)-1D-myo-inositol 3-phosphate + UDP (1D-myo-inositol 3-phosphate i.e. 1L-myo-inositol 1-phosphate. Little activity is obtained with myo-inositol, 1D-myo-inositol 1-phosphate, or myo-inositol 2-phosphate as the N-acetylglucosamine acceptor. 1D-myo-inositol 1-phosphate is neither a good substrate nor an inhibitor of MshA. Therfore the commercially available 1DL-myo-inositol 1-phosphate can be used as substrate for MshA assays without complications) [Newton 2006]; UDP-N-acetyl-D-glucosamine + myo-inositol 2-phosphate -> ? (at 10% of the activity with 1D-myo-inositol 3-phosphate) [Newton 2006]

Protein in Mycobacterium tuberculosis Erdman: Erdman [Buchmeier 2006]
Natural substrates and products in Mycobacterium tuberculosis Erdman: UDP-N-acetyl-D-glucosamine + 1D-myo-inositol 3-phosphate -> 1-O-(2-acetamido-2-deoxy-alpha-D-glucopyranosyl)-1D-myo-inositol 3-phosphate + UDP (1D-myo-inositol 3-phosphate i.e. 1L-myo-inositol 1-phosphate, the mshA gene is essential for the growth of Mycobacterium tuberculosis) [Buchmeier 2006]
Substrates and products in Mycobacterium tuberculosis Erdman: UDP-N-acetyl-D-glucosamine + 1D-myo-inositol 3-phosphate -> 1-O-(2-acetamido-2-deoxy-alpha-D-glucopyranosyl)-1D-myo-inositol 3-phosphate + UDP (1D-myo-inositol 3-phosphate i.e. 1L-myo-inositol 1-phosphate) [Buchmeier 2006]

Protein in Corynebacterium glutamicum ATCC 13032: mshA (Q8NTA6) [Blanco Capurro 2017]
Substrates and products in Corynebacterium glutamicum ATCC 13032: 1D-myo-inositol 3-phosphate + UDP-N-acetyl-alpha-D-glucosamine -> 1D-myo-inositol 2-acetamido-2-deoxy-alpha-D-glucopyranoside 3-phosphate + UDP (the reaction proceeds via a front-side SNi-like concerted reaction mechanism) [Blanco Capurro 2017]

Protein in Corynebacterium glutamicum DSM 20300: mshA (Q8NTA6) [Liu 2014]

References:
[Buchmeier 2006] Buchmeier, N.; Fahey, R.C. The mshA gene encoding the glycosyltransferase of mycothiol biosynthesis is essential in Mycobacterium tuberculosis Erdman (2006), FEMS Microbiol. Lett., 264, 74-79.
[Newton 2003] Newton, G.L.; Koledin, T.; Gorovitz, B.; Rawat, M.; Fahey, R.C.; Av-Gay, Y. The glycosyltransferase gene encoding the enzyme catalyzing the first step of mycothiol biosynthesis (mshA) (2003), J. Bacteriol., 185, 3476-3479.
[Newton 2006] Newton, G.L.; Ta, P.; Bzymek, K.P.; Fahey, R.C. Biochemistry of the initial steps of mycothiol biosynthesis (2006), J. Biol. Chem., 281, 33910-33920.
[Vetting 2008] Vetting, M.W.; Frantom, P.A.; Blanchard, J.S. Structural and enzymatic analysis of MshA from Corynebacterium glutamicum: substrate-assisted catalysis (2008), J. Biol. Chem., 283, 15834-15844.
[Vilcheze 2008] Vilcheze, C.; Av-Gay, Y.; Attarian, R.; Liu, Z.; Hazbon, M.H.; Colangeli, R.; Chen, B.; Liu, W.; Alland, D.; Sacchettini, J.C.; Jacobs, W.R. Jr. Mycothiol biosynthesis is essential for ethionamide susceptibility in Mycobacterium tuberculosis (2008), Mol. Microbiol., 69, 1316-1329.
[Liu 2014] Liu, Y.B.; Chen, C.; Chaudhry, M.T.; Si, M.R.; Zhang, L.; Wang, Y.; Shen, X.H. Enhancing Corynebacterium glutamicum robustness by over-expressing a gene, mshA, for mycothiol glycosyltransferase (2014), Biotechnol. Lett., 36, 1453-1459.
[Blanco Capurro 2017] Blanco Capurro, J.I.; Hopkins, C.W.; Pierdominici Sottile, G.; Gonzalez Lebrero, M.C.; Roitberg, A.E.; Marti, M.A. Theoretical insights into the reaction and inhibition mechanism of metal-independent retaining glycosyltransferase responsible for mycothiol biosynthesis (2017), J. Phys. Chem. B, 121, 471-478 .